2-deoxy-D-ribose 1-phosphate degradation in Mannheimia succiniciproducens (strain KCTC 0769BP / MBEL55E)

Class: Carbohydrate degradation

Sub-pathway: D-glyceraldehyde 3-phosphate and acetaldehyde from 2-deoxy-alpha-D-ribose 1-phosphate
Step 2 of 2: Deoxyribose-phosphate aldolase, gene deoC (MS0152), UniProt Q65WA1, EC 4.1.2.4
  2-deoxy-D-ribose 5-phosphate = D-glyceraldehyde 3-phosphate + acetaldehyde [RHEA:12821]
  Location: Cytoplasm
  Function: Catalyzes a reversible aldol reaction between acetaldehyde and D-glyceraldehyde 3-phosphate to generate 2-deoxy-D-ribose 5-phosphate.
  Evidence for the pathway: by sequence model
